Enzyme: DYRK4 (dual specificity tyrosine phosphorylation regulated kinase 4)
Organism: Homo sapiens
Source: iPTMnet

Substrates (phosphorylation sites) (1):
- DYRK4 (dual specificity tyrosine phosphorylation regulated kinase 4): Y264 (neXtProt); Y264 (SIGNOR); Y264 (UniProt); PMID 21127067
